A KEGG module

## Reaction steps
1. L-Aspartate => 4-Phospho-L-aspartate. ATP + L-Aspartate <=> ADP + 4-Phospho-L-aspartate (R00480, EC 2.7.2.4); catalysed by aspartate kinase (lysC, K00928). Genes: budding yeast HOM3; Arabidopsis AK3, AK-LYS1, CARAB-AK-LYS; E. coli lysC.
2. 4-Phospho-L-aspartate => L-Aspartate 4-semialdehyde. L-Aspartate 4-semialdehyde + Orthophosphate + NADP+ <=> 4-Phospho-L-aspartate + NADPH + H+ (R02291, EC 1.2.1.11); catalysed by aspartate-semialdehyde dehydrogenase (asd, K00133). Genes: budding yeast HOM2; Arabidopsis AT1G14810; E. coli asd.
3. L-Aspartate 4-semialdehyde => (2S,4S)-4-Hydroxy-2,3,4,5-tetrahydrodipicolinate. L-Aspartate 4-semialdehyde + Pyruvate <=> (2S,4S)-4-Hydroxy-2,3,4,5-tetrahydrodipicolinate + H2O (R10147, EC 4.3.3.7); catalysed by 4-hydroxy-tetrahydrodipicolinate synthase (dapA, K01714). Genes: Arabidopsis DHDPS2, DHDPS1; E. coli dapA.
4. (2S,4S)-4-Hydroxy-2,3,4,5-tetrahydrodipicolinate => 2,3,4,5-Tetrahydrodipicolinate. 2,3,4,5-Tetrahydrodipicolinate + NAD+ + H2O <=> (2S,4S)-4-Hydroxy-2,3,4,5-tetrahydrodipicolinate + NADH + H+ (R04198, EC 1.17.1.8); catalysed by 4-hydroxy-tetrahydrodipicolinate reductase (dapB, K00215). Genes: Arabidopsis AT2G44040, AT3G59890; E. coli dapB. Alternatively: 2,3,4,5-Tetrahydrodipicolinate + NADP+ + H2O <=> (2S,4S)-4-Hydroxy-2,3,4,5-tetrahydrodipicolinate + NADPH + H+ (R04199, EC 1.17.1.8); catalysed by 4-hydroxy-tetrahydrodipicolinate reductase (dapB, K00215). Genes: Arabidopsis AT2G44040, AT3G59890; E. coli dapB.
5. 2,3,4,5-Tetrahydrodipicolinate => N-Acetyl-L-2-amino-6-oxopimelate. 2,3,4,5-Tetrahydrodipicolinate + Acetyl-CoA + H2O <=> N-Acetyl-L-2-amino-6-oxopimelate + CoA (R04364, EC 2.3.1.89, 2.3.1.-); catalysed by tetrahydrodipicolinate N-acetyltransferase (dapH, dapD, K05822).
6. N-Acetyl-L-2-amino-6-oxopimelate => N6-Acetyl-LL-2,6-diaminoheptanedioate. N6-Acetyl-LL-2,6-diaminoheptanedioate + 2-Oxoglutarate <=> N-Acetyl-L-2-amino-6-oxopimelate + L-Glutamate (R04467, EC 2.6.1.-); catalysed by aminotransferase (patA, K00841).
7. N6-Acetyl-LL-2,6-diaminoheptanedioate => LL-2,6-Diaminoheptanedioate. N6-Acetyl-LL-2,6-diaminoheptanedioate + H2O <=> Acetate + LL-2,6-Diaminoheptanedioate (R02733, EC 3.5.1.47); catalysed by N-acetyldiaminopimelate deacetylase (dapL, K05823).
8. LL-2,6-Diaminoheptanedioate => meso-2,6-Diaminoheptanedioate. LL-2,6-Diaminoheptanedioate <=> meso-2,6-Diaminoheptanedioate (R02735, EC 5.1.1.7); catalysed by diaminopimelate epimerase (dapF, K01778). Genes: Arabidopsis AT3G53580; E. coli dapF.
9. meso-2,6-Diaminoheptanedioate => L-Lysine. meso-2,6-Diaminoheptanedioate <=> L-Lysine + CO2 (R00451, EC 4.1.1.20); catalysed by diaminopimelate decarboxylase (lysA, K01586). Genes: Arabidopsis AT3G14390, AT5G11880; E. coli lysA.

## Required orthologs, block by block
1. aspartate kinase (lysC, K00928)
2. aspartate-semialdehyde dehydrogenase (asd, K00133)
3. 4-hydroxy-tetrahydrodipicolinate synthase (dapA, K01714)
4. 4-hydroxy-tetrahydrodipicolinate reductase (dapB, K00215)
5. tetrahydrodipicolinate N-acetyltransferase (dapH, dapD, K05822)
6. aminotransferase (patA, K00841)
7. N-acetyldiaminopimelate deacetylase (dapL, K05823)
8. diaminopimelate epimerase (dapF, K01778)
9. diaminopimelate decarboxylase (lysA, K01586)

## Logical definition
K00928 K00133 K01714 K00215 K05822 K00841 K05823 K01778 K01586

## Organisms with the complete set
* 545 genomes: Bacteria 545
* Including Bacillus subtilis subsp. subtilis 168

The module described above: Lysine biosynthesis, acetyl-DAP pathway, aspartate => lysine
KEGG module M00525
Class: Pathway modules > Amino acid metabolism > Lysine metabolism

## Pathways
* Lysine biosynthesis (map00300)
* Metabolic pathways (map01100)
* Biosynthesis of amino acids (map01230)
